Man-EIIA-phosphate (cpd16195) in ModelSEED biochemistry

Formed in:
- HPr-His15-phosphate + Man-EIIA <=> HPr + Man-EIIA-phosphate (rxn11141)
Consumed in:
- Man-EIIA-phosphate + Man-EIIBC <=> Man-EIIA + Man-EIIBC-phosphate (rxn11142)